Organism: Homo sapiens

Complexes listed under this subunit:
1. EglN2-NRF1-PGC1alpha complex: [this subunit], EGLN2, PPARGC1A [CORUM; PMID 26492917]

Subunit: NFE2L1